Glutathione biosynthesis in Pseudomonas paraeruginosa (strain DSM 24068 / PA7) (Pseudomonas aeruginosa (strain PA7))

Class: Sulfur metabolism

Sub-pathway: glutathione from L-cysteine and L-glutamate
Step 1 of 2: Glutamate--cysteine ligase, gene gshA (PSPA7_5948), UniProt A6VDX9, EC 6.3.2.2
  L-cysteine + L-glutamate + ATP = gamma-L-glutamyl-L-cysteine + ADP + phosphate + H(+) [RHEA:13285]
  Evidence for the pathway: by sequence model
